Complex: CDH4-HDAC2-MTA2-RBBP7-TWIST1 complex
Species: Homo sapiens
Database: CORUM
Synonyms: TWIST-MTA2-RbAp46-Mi2-HDAC2 complex
Functions: regulation of cell migration; regulation of DNA-binding transcription factor activity
Disease: The components of TWIST complex are required for cancer metastasis in vivo (PMID:20714342).
Cell line: HEK293 cells
Purification: coimmunoprecipitation; pull down
Reference: PMID 20714342

Subunits (5):
- CHD4 (chromodomain helicase DNA binding protein 4): Chromodomain-helicase-DNA-binding protein 4
- TWIST1 (twist family bHLH transcription factor 1): Twist-related protein 1
- MTA2 (metastasis associated 1 family member 2): Metastasis-associated protein MTA2
- RBBP7 (RB binding protein 7, chromatin remodeling factor): Histone-binding protein RBBP7
- HDAC2 (histone deacetylase 2): Histone deacetylase 2
